Type: protein
Organism: Homo sapiens

Targets:
1. [this protein] up-regulates PPP2CA by binding. PMID 16039140
2. [this protein] up-regulates PPP2CB by binding. PMID 16039140
3. [this protein] up-regulates SGO1 by binding. PMID 16580887
4. [this protein] is a component of PP2CA_R1A_R2A (complex). PMID 23454242
5. [this protein] is a component of PP2Ca_R1A_Bd (complex). PMID 23454242
6. [this protein] is a component of PP2Ca_R1A_Bd (complex). PMID 23454242
7. [this protein] down-regulates MAPT by dephosphorylation. PMID 15525651

Regulator: PPP2R1A
Identifier: P30153
Protein name: Serine/threonine-protein phosphatase 2A 65 kDa regulatory subunit A alpha isoform